Drug group: Piracetam antiepileptic
KEGG drug group DG02038
Also called: Piracetam anticonvulsant

## Class
- Neuropsychiatric agent
- DG03199  Antiepileptic agent

## Members
- D00709  Levetiracetam (JP19/USP/INN)  <JP/US>
- D08879  Brivaracetam (JAN/USAN/INN)  <JP/US>
- D05817  Seletracetam (USAN/INN)
